A KEGG ortholog group

## Pathways
MAPK signaling pathway (map04010)
Focal adhesion (map04510)
Integrin signaling (map04518)
Salmonella infection (map05132)
Proteoglycans in cancer (map05205)

## Diseases
Periventricular nodular heterotopia (H00270)
Fronto-otopalatodigital syndromes (H00456)
FG syndrome (H00894)
Chronic idiopathic intestinal pseudo-obstruction (H01276)
Frontometaphyseal dysplasia (H02227)
Terminal osseous dysplasia (H02229)
X-linked cardiac valvular dysplasia (H02230)

## Functional classification
KEGG Orthology (KO) > Brite Hierarchies > Protein families: signaling and cellular processes > Cytoskeleton proteins
KEGG Orthology (KO) > Brite Hierarchies > Protein families: signaling and cellular processes > Exosome
Cytoskeleton proteins > Eukaryotic cytoskeleton proteins > Actin filaments / Microfilaments > Actin-binding proteins > Cross-linking proteins
Cytoskeleton proteins > Eukaryotic cytoskeleton proteins > Intermediate filaments > Intermediate filament-binding proteins
Exosome > Exosomal proteins > Exosomal proteins of haemopoietic cells  (B-cell, T-cell, DC-cell, reticulocyte, and mast cell)

This ortholog is filamin-A.
KEGG ortholog K04437
Symbol: FLNA

## Genes in model organisms
Homo sapiens (human): FLNA, FLNB, FLNC
Mus musculus (house mouse): Flna, Flnb, Flnc
Drosophila melanogaster (fruit fly): cher, CG5984
Caenorhabditis elegans (nematode): fln-2, fln-1
Rattus norvegicus (rat): Flna, Flnb, Flnc
Danio rerio (zebrafish): flna

## References
Adams M et al. A meckelin-filamin A interaction mediates ciliogenesis. Hum Mol Genet 21:1272-86 (2012) doi:10.1093/hmg/ddr557
